Salb-GEM: Selenocompound metabolism
Organism: Streptomyces albus J1074
3 reactions and 2 genes.
The model file names no subsystems; reactions are grouped by the subsystem or pathway that their identifiers have in BiGG, VMH, KEGG or MetaCyc, so a group may be only a fragment of its pathway.

- ATP + H2O + Hydrogen selenide ⇌ AMP + Phosphate + Selenophosphoric acid in the cytoplasm. ATP:selenide, water phosphotransferase (EC 2.7.9.3), encoded by XNR_4154. Additional reactions based on new genes from KEGG
- Selenophosphoric acid + L-Seryl-tRNA(Sec) ⇌ Phosphate + L-Selenocysteinyl-tRNA(Sec) in the cytoplasm. selenophosphate:L-seryl-tRNASec selenium transferase (EC 2.9.1.1), encoded by XNR_4155. Additional reactions based on new genes from KEGG
- 4 Reduced glutathione + 2 H+ + Selenite → Oxidized glutathione + 3 H2O + Selenodiglutathione in the cytoplasm. Selenate glutathione reductase, no gene assigned. Additional reactions based on new genes from KEGG